CD24P4: innate immunity interactions
Curated in InnateDB. Organism: Homo sapiens.

- CD24P4 interacts with LYN (physical association). affinity chromatography technology, PMID 8753773
- CD24P4 interacts with SIGLEC10 (physical association). coimmunoprecipitation, fibroblast, kidney, PMID 19264983
- CD24P4 physically interacts with HMGB1 (physical interaction). coimmunoprecipitation, PMID 19264983